Organism: Fusobacterium nucleatum subsp. nucleatum (strain ATCC 25586 / DSM 15643 / BCRC 10681 / CIP 101130 / JCM 8532 / KCTC 2640 / LMG 13131 / VPI 4355)

Sub-pathway: lipid IV(A) from (3R)-3-hydroxytetradecanoyl-[acyl-carrier-protein] and UDP-N-acetyl-alpha-D-glucosamine
Step 1 of 6: Acyl-[acyl-carrier-protein]--UDP-N-acetylglucosamine O-acyltransferase, gene lpxA (FN0595), UniProt Q8RFU2, EC 2.3.1.129
  a (3R)-hydroxyacyl-[ACP] + UDP-N-acetyl-alpha-D-glucosamine = a UDP-3-O-[(3R)-3-hydroxyacyl]-N-acetyl-alpha-D-glucosamine + holo-[ACP] [RHEA:67812]
  Location: Cytoplasm
  Function: Involved in the biosynthesis of lipid A, a phosphorylated glycolipid that anchors the lipopolysaccharide to the outer membrane of the cell.
  Evidence for the pathway: by sequence model

Pathway: lipid IV(A) biosynthesis (glycolipid biosynthesis) in Fusobacterium nucleatum subsp. nucleatum (strain ATCC 25586 / DSM 15643 / BCRC 10681 / CIP 101130 / JCM 8532 / KCTC 2640 / LMG 13131 / VPI 4355).
